Organism: Mus musculus

Ligands in cell-cell communication lists:
1. Pomc (Pro-opiomelanocortin): listed by Baccin 2020, Cain 2020, CellChatDB v2, CellTalkDB, ConnectomeDB2025, LIANA mouse consensus, NicheNet v1, Yuzwa 2016; MELANOCORTIN signalling; secreted signaling; KEGG: mmu04080; inferred from the human pair; secreted ligand; curators' verdict: not expressed; PMID 12007532, 10942578, 11041375, 1516719, 7774675
2. a: listed by Baccin 2020, CellTalkDB, ConnectomeDB2025, LIANA mouse consensus, NicheNet v1; inferred from the human pair; other ligand; curators' verdict: not expressed; PMID 12851328, 9058374
3. Agrp (Agouti-related protein): listed by ConnectomeDB2025, LIANA mouse consensus; PMID 9450927
4. Adcyap1 (Pituitary adenylate cyclase-activating polypeptide): listed by NicheNet v1; predicted
5. Adm (Pro-adrenomedullin): listed by NicheNet v1; predicted
6. Adm2 (Protein ADM2): listed by NicheNet v1; predicted
7. Avp (Vasopressin-neurophysin 2-copeptin): listed by NicheNet v1; predicted
8. Calca (Calcitonin gene-related peptide 1): listed by NicheNet v1; predicted
9. Calcb (Calcitonin gene-related peptide 2): listed by NicheNet v1; predicted
10. Cga (Glycoprotein hormones alpha chain): listed by NicheNet v1; predicted
11. Crh (Corticotropin-releasing hormone): listed by NicheNet v1; predicted
12. Fshb (Follitropin subunit beta): listed by NicheNet v1; predicted
13. Gcg (Pro-glucagon): listed by NicheNet v1; predicted
14. Ghrh (Somatoliberin): listed by NicheNet v1; predicted
15. Gip (Gastric inhibitory polypeptide): listed by NicheNet v1; predicted
16. Iapp (Islet amyloid polypeptide): listed by NicheNet v1; predicted
17. Insl3 (Insulin-like 3): listed by NicheNet v1; predicted
18. Lhb (Lutropin subunit beta): listed by NicheNet v1; predicted
19. Nps (Neuropeptide S): listed by NicheNet v1; predicted
20. Pard3 (Partitioning defective 3 homolog): listed by Cain 2020
21. Pth (Parathyroid hormone): listed by NicheNet v1; predicted
22. Pth2 (Tuberoinfundibular peptide of 39 residues): listed by NicheNet v1; predicted
23. Pthlh (Parathyroid hormone-related protein): listed by NicheNet v1; predicted
24. Rln1 (Prorelaxin 1): listed by NicheNet v1; predicted
25. Rln3 (Relaxin-3): listed by NicheNet v1; predicted
26. Sct (Secretin): listed by NicheNet v1; predicted
27. Tshb (Thyrotropin subunit beta): listed by NicheNet v1; predicted
28. Vip (VIP peptides): listed by NicheNet v1; predicted

Receptor: Mc1r
Protein name: Melanocyte-stimulating hormone receptor